Mrps36 (MGI:MGI:1913378)
Organism: Mus musculus
Type: Gene Ontology causal activity model

Other statements:
- Kdg4 (located in mitochondrion (part of brain)) [high throughput direct assay: PMID 14651853]
- Kdg4 (located in mitochondrion (part of heart)) [high throughput direct assay: PMID 14651853]
- Kdg4 (located in mitochondrion (part of liver)) [high throughput direct assay: PMID 14651853]
- Kdg4 (located in mitochondrion (part of metanephros)) [high throughput direct assay: PMID 14651853]
- Kdg4 (located in mitochondrion) [high throughput direct assay: PMID 18614015]